Predicted human protein complexes, hu.MAP 2.0, confidence level 4 of 5 (1 is the highest)

Complex 02554: GOLPH3L, GPRC5C, NMT2
Complex 02555: B3GALNT2, CHST8, CALU
Complex 02557: PCBP4, PPID
Complex 02558: IQGAP1, LMNB1, PDCD4, YWHAE, YWHAH, YWHAQ, P4HA2, CCAR1, YWHAZ, YWHAG, YWHAB, P4HA1, SGTB, HDGF, LSM3
Complex 02561: CTNNBL1, ZNF394, KPNA6
Complex 02562: POLR1D, POLR1B, POLR1F, POLR1H, POLR1C, POLR1A, POLR1G, POLR1E, POLR2F, RRN3
Complex 02564: ZNF496, ZSCAN1, MZF1
Complex 02565: STAMBPL1, PIK3C2A, PICALM, CLTCL1, CLINT1, GTSE1, SMAP2, BMP2K, STON2, CLTB, GAK
Complex 02573: CEP192, SIL1
Complex 02577: TNIP1, CRHBP, COA7
Complex 02578: CENATAC, CLNS1A, SNRPD2, LSM10, SNRPB, SNRPG, SNRPN, SNRPF, CMTR2, SNRPE, TOE1
Complex 02581: CROCC, APOC2, GAST, XBP1, CROCCP2, DSCR4
Complex 02584: VDAC3, MTCH2
Complex 02587: ZCCHC17, RFLNB, APOH
Complex 02591: CHMP4C, CHMP1B, CARS1, QTRT2
Complex 02592: CCDC85C, SRGAP2, SRGAP3, EGFL6
Complex 02593: CDKN2AIPNL, CDKN2AIP, KRT6C, XRN2, KRT3
Complex 02596: BCORL1, PCGF3, KDM2B, PCGF5, RING1, PCGF6, PCGF1, MORC4, PCGF2, RNF2, YAF2, BMI1, FBRS, RYBP, BCOR, CBX7
Complex 02597: MRFAP1L1, MORF4L1, MORF4L2, MRFAP1, ASH1L, PALB2, EP400P1
Complex 02598: CCDC146, MCIDAS, MTMR1, GMNN, MID2
Complex 02601: SFMBT2, SCMH1, RING1, PCGF2, CBX8, RNF2, PHC2, CBX4, BMI1, PHC1, CBX7, PHC3, CBX2
Complex 02604: KLHL7, MSRB3, RBP4
Complex 02613: NUDT16L1, NYNRIN, CRYAB, HSPB1, HSPB6
Complex 02614: RRP9, PURA
Complex 02618: NRIP3, DDI1
Complex 02619: TCP11L2, TUBA1C, DNAJA2, TUBA1B, DNAJA1, ENDOG
Complex 02620: ZNF358, ZNF316, ZNF628, EFEMP1, ZNF747
Complex 02623: RSPH9, LONP2
Complex 02628: PRKCD, NGEF, FXR1
Complex 02629: PDCD1LG2, BCS1L, AUNIP
Complex 02633: EHD4, RBSN
Complex 02638: SHKBP1, KCTD15, HOXC6, KCTD1, KCTD3, FHL3
Complex 02643: TPD52L1, CCDC88C, MCM7, BTF3, NHP2
Complex 02644: NDUFAF6, KIF21B, BICD2, CEP89, PMF1
Complex 02645: AHCYL2, FAM13C, PITX2
Complex 02650: MTERF3, PTCD1, NGRN
Complex 02654: ANKRD27, NFKBIA, OGDHL
Complex 02656: SLC45A2, SQOR
Complex 02659: ZBTB43, CCNL2
Complex 02660: DNAJC9, RPL5